MNXR186133: reaction in the MetaNetX namespace

Reaction: Apoaequorins (MNXM1101029) + Coelenterazines (MNXM1101041) = Apoaequorins-with-CTZ (MNXM1101122)
Not balanced or not checked.
Compounds:
- Apoaequorins (MNXM1101029; seedM:cpd36507)
- Coelenterazines (MNXM1101041; seedM:cpd36559), C20H14N3O*3, charge 0, SMILES [*]CC1=C2N=C(CC3=CC=C([*])C=C3)C(=O)N2C=C(C2=CC=C([*])C=C2)N1
- Apoaequorins-with-CTZ (MNXM1101122; seedM:cpd36960), C20H36N3O*4, charge 0, SMILES [*]~N1C(C2=CC=C([*])C=C2)~C~N2C(~N~C(CC3=CC=C([*])C=C3)~C~2=O)~C~1C[*]

The same reaction in each source database:
- ModelSEED rxn45141: Apoaequorins + Coelenterazines = Apoaequorins-with-CTZ
